A compound

Classification
* Phytochemical compounds > Terpenoids > Monoterpenoids (C10) > Cyclic monoterpenes

Name of this compound: Pinene
KEGG compound C06077

Comment
* Generic compound in reaction hierarchy

Cross-references
* PubChem: 8343
